Regulator: SIRT1 (sirtuin 1) (part 2 of 3)
Species: Homo sapiens
Database: CollecTRI2
Regulator class: transcription cofactor
Content: signed links from curated resources and from text mining of abstracts (ExTRI2); counts in brackets are statements of an increase or a decrease

Activated targets, continued:
- PECAM1: ExTRI2 (6 up, 1 down); PMID 31351433, 25710021, 24373395, 29621765, 37715217, 31761520, 22703651
- PDCD4: ExTRI2; PMID 32072402
- NR3C2: ExTRI2; PMID 29396144
- HSPA1B: ExTRI2 (5 up, 3 down); PMID 24435709, 31102152, 25167838, 30772489, 28439947
- BMAL1: ExTRI2 (7 up, 2 down); PMID 30348778, 23791176, 18662546, 24025728, 37446264, 34108855, 33038659, 27253997 and 3 more
- CRH: ExTRI2; PMID 26755731
- OPA1: ExTRI2 (2 up, 0 down); PMID 8681190, 36269134
- MYH6: ExTRI2 (4 up, 0 down); PMID 18192211, 36001411
- BGLAP: ExTRI2 (4 up, 1 down); PMID 22447223, 32248286, 35032339, 21745208, 22703651, 28677796
- CDH15: ExTRI2; PMID 29911994
- NPY: ExTRI2 (3 up, 1 down); PMID 22876196, 30179604, 35963161, 31935731, 25245521, 23056530
- USP22: ExTRI2 (4 up, 4 down); PMID 36695983, 35356205, 30300140, 25375034, 29174979, 34226501, 35761309, 25280219
- HSP90AA1: ExTRI2 (2 up, 0 down); PMID 37816710, 25608526
- RIPK1 (receptor interacting serine/threonine kinase 1): ExTRI2; PMID 35840944
- TPP1: ExTRI2 (3 up, 0 down); PMID 24917814, 27559927
- TGM2 (transglutaminase 2): ExTRI2; PMID 36038099

Repressed targets (442):
- PGR (progesterone receptor): ExTRI2; PMID 30206735
- IL18: ExTRI2 (2 up, 3 down); PMID 30980521, 34000515, 31302140, 32651843
- LDLR: ExTRI2 (1 up, 1 down); PMID 24603306, 37142180
- FOXO4 (forkhead box O4): ExTRI2 (2 up, 3 down); PMID 26931472, 25114706, 31401159, 26584282, 29477240, 16012755, 35387224
- ACTA1: ExTRI2 (0 up, 3 down); PMID 26435214, 37804655, 36001411
- MTDH: ExTRI2 (0 up, 3 down); PMID 26236947
- GRIN2A (glutamate ionotropic receptor NMDA type subunit 2A): ExTRI2; PMID 32499508
- SOD3: ExTRI2; PMID 30103847
- DDIT3: ExTRI2 (2 up, 12 down); PMID 28478109, 35207470, 21801305, 31636473, 29566363, 29424794, 21321189, 26202177 and 2 more
- SKP2: ExTRI2; PMID 23071779
- IFNG: ExTRI2 (2 up, 4 down); PMID 31141802, 29763604, 27782173, 27764779, 32193100, 23395551, 32270742
- PTTG1: ExTRI2 (0 up, 2 down); PMID 35730625
- CYBA: ExTRI2; PMID 23422569
- AHSG: ExTRI2 (0 up, 2 down); PMID 31246318, 29763604
- TLR2: ExTRI2 (1 up, 2 down); PMID 29977153
- PPP1R15A: ExTRI2; PMID 28984870
- PIR (pirin): ExTRI2; PMID 31299012
- MMP9: ExTRI2, TRRUST (17 up, 35 down); PMID 19376817, 21474819, 20812964, 18823944, 29767533, 26599598, 33437206, 25201925 and 28 more
- PISD: ExTRI2; PMID 32093281
- AR: ExTRI2 (0 up, 2 down); PMID 16923962, 26902145, 35715069, 36568088
- PRDX1: ExTRI2 (1 up, 1 down); PMID 20533910, 23995836
- HMGB1: ExTRI2 (5 up, 38 down); PMID 37946371, 24940804, 24751831, 30379096, 31159195, 31041919, 31333497, 25004063 and 24 more
- STAT3: ExTRI2 (3 up, 12 down); PMID 25847123, 28578521, 21467030, 26931472, 37722617, 27484919, 24850427, 30144531 and 11 more
- ROCK1: ExTRI2 (1 up, 3 down); PMID 23555824, 16751189, 19076455
- MIR204: ExTRI2 (0 up, 5 down); PMID 34630099, 28181559, 28839162, 28394317, 31916649
- ICAM1: ExTRI2, TRRUST (0 up, 18 down); PMID 23238746, 31207928, 33519483, 25001863, 24069345, 29854096, 20606253, 24896770 and 5 more
- NOTCH1: ExTRI2, TRRUST (0 up, 5 down); PMID 23028940, 28025657, 34961513
- MAPK14: ExTRI2 (0 up, 3 down); PMID 28356158, 23199342, 26824501, 28017962
- PPP2R1B (protein phosphatase 2 scaffold subunit Abeta): ExTRI2; PMID 30266380
- PIK3R1: ExTRI2 (1 up, 2 down); PMID 23199342, 21985785, 20131294
- PAX6: ExTRI2, TRRUST (0 up, 2 down); PMID 20631301
- COPS5: ExTRI2; PMID 23071779
- LGR5: ExTRI2; PMID 31497199
- IL33: ExTRI2 (0 up, 2 down); PMID 32116550
- NR0B2: ExTRI2, NTNU Curated (2 up, 3 down); PMID 20375098, 21081708, 26044878, 24338587
- HIPK2: ExTRI2 (0 up, 2 down); PMID 24211575
- ITGAM: ExTRI2 (0 up, 3 down); PMID 31023999
- CLDN1: ExTRI2 (1 up, 3 down); PMID 24141423, 26931474, 25659903
- CCND2: ExTRI2 (1 up, 1 down); PMID 21807113, 18069916
- PCK2: ExTRI2 (1 up, 2 down); PMID 21078299, 23770670
- BTRC (beta-transducin repeat containing E3 ubiquitin protein ligase): ExTRI2 (1 up, 5 down); PMID 28583374, 24211209
- LIF: ExTRI2; PMID 19907922
- TGFB1: ExTRI2 (4 up, 29 down); PMID 24352856, 25753689, 25710021, 25192797, 23891678, 27259994, 25375034, 20854812 and 13 more
- IRS2: ExTRI2 (2 up, 1 down); PMID 21241768, 17901049, 21738790
- TEAD4: ExTRI2; PMID 23542177
- GNAO1: ExTRI2; PMID 32154934
- TWIST1: ExTRI2 (1 up, 1 down); PMID 28112277, 37516255
- FN1 (fibronectin 1): ExTRI2 (1 up, 13 down); PMID 23891678, 33519483, 28986066, 25375034, 24570140, 30930981, 20651248, 33531822
- NLRP3: ExTRI2 (8 up, 29 down); PMID 37336331, 23880858, 35854052, 28214861, 38054576, 32636719, 31396314, 30980521 and 31 more
- KHDRBS1: ExTRI2 (1 up, 4 down); PMID 32820458, 33476712, 29085598, 35244516, 34957557
- DNMT3L: ExTRI2; PMID 28228259
- CIDEC (cell death inducing DFFA like effector c): ExTRI2; PMID 23220584
- TPPP: ExTRI2; PMID 33556638
- IL12A: ExTRI2; PMID 22893703
- RELB: ExTRI2 (1 up, 1 down); PMID 21245135, 29844574
- ZFP36 (ZFP36 zinc finger CCCH-type): ExTRI2 (1 up, 1 down); PMID 36773805, 31995750
- PROS1: ExTRI2; PMID 32985331
- IL1RAP: ExTRI2; PMID 30266380
- GSK3B: ExTRI2 (1 up, 3 down); PMID 33007281, 36170022, 32158616, 35137552
- EIF2A: ExTRI2 (1 up, 1 down); PMID 27911441, 28984870, 31894250
- SLC2A1: ExTRI2 (5 up, 6 down); PMID 30868406, 25979359, 29070096, 22266962, 38176954, 35869722, 27494892
- HDAC1: ExTRI2 (0 up, 2 down); PMID 28776729, 18193082
- INA: ExTRI2; PMID 32209328
- CSF3R: ExTRI2 (1 up, 1 down); PMID 19182797, 25348016
- ULBP3: ExTRI2; PMID 37268558
- GLI1 (GLI family zinc finger 1): ExTRI2, IntAct (1 up, 2 down); PMID 25490446, 28754906, 28957797
- PTPN1 (protein tyrosine phosphatase non-receptor type 1): ExTRI2 (0 up, 11 down); PMID 21241768, 17908559, 20131294, 23587642, 24374551, 34045876, 17908551, 25068084 and 2 more
- PRRT2: ExTRI2; PMID 23199342
- COL1A2: ExTRI2, TRRUST (0 up, 7 down); PMID 23079621, 29253500
- BACE1 (beta-secretase 1): ExTRI2 (1 up, 10 down); PMID 24874077, 31663252, 34273848, 32599846, 27001618, 23663737, 31073968, 27977755 and 2 more
- NR5A2: ExTRI2 (0 up, 2 down); PMID 20375098
- SIN3A: ExTRI2; PMID 18193082
- POMC: ExTRI2 (3 up, 7 down); PMID 24773342, 25549049, 30471862, 31935731, 31530579, 25245521, 20810901, 20620997 and 2 more
- PTAFR: ExTRI2 (0 up, 6 down); PMID 27275930, 25967595
- SELPLG: ExTRI2 (0 up, 2 down); PMID 28910974, 25001863
- EDN2: ExTRI2 (0 up, 6 down); PMID 33112382
- SMAD4: ExTRI2; PMID 25424420
- CD40: ExTRI2 (5 up, 17 down); PMID 23075766, 23603572, 27916733, 24022598, 22717288, 28214900, 37728854, 27908642 and 2 more
- TP73: ExTRI2, TRRUST; PMID 19188449, 16998810
- CLOCK: ExTRI2 (8 up, 6 down); PMID 18662546, 21733059, 33038659, 23791176, 25309798, 25905433, 19299583, 26075729 and 12 more
- SYT1: ExTRI2 (0 up, 2 down); PMID 32826847, 31869757
- NDRG1: ExTRI2, TRRUST; PMID 16314423, 30407715
- SLC7A11: ExTRI2 (2 up, 2 down); PMID 36641129, 35997855, 37880599, 37487007
- ESR2: ExTRI2 (3 up, 3 down); PMID 27470296, 29422491, 35344811, 26885609
- BHLHE41 (basic helix-loop-helix family member e41): ExTRI2; PMID 32072026
- EDN1 (endothelin 1): ExTRI2 (0 up, 4 down); PMID 25753689, 33095054, 34277779
- PARP1: ExTRI2 (1 up, 13 down); PMID 34826546, 31576091, 19470756, 32193876, 16628003, 37562290, 31308445, 33556299 and 7 more
- ATG12: ExTRI2 (1 up, 1 down); PMID 37866664, 38010098
- PTPN2: ExTRI2; PMID 24374551
- CDH1: ExTRI2, TRRUST (10 up, 18 down); PMID 21640770, 22249256, 24035280, 22780949, 26318035, 29374154, 27090017, 28334808 and 13 more
- CDKN1B: ExTRI2 (2 up, 5 down); PMID 25143434, 27708228, 18922599, 28770437, 34407842, 26655722
- FLT4: ExTRI2; PMID 25341895
- FOXO1: ExTRI2 (27 up, 29 down); PMID 35839571, 33825400, 34630130, 32655803, 21149440, 23479127, 15220471, 29574225 and 63 more
- NOX1: ExTRI2 (0 up, 3 down); PMID 21118843
- TMSB4Y: ExTRI2; PMID 37696839
- LGALS4: ExTRI2; PMID 24423936
- CCAR2 (cell cycle and apoptosis regulator 2): ExTRI2, TRRUST; PMID 23892437, 23370328, 30415949
- KITLG: ExTRI2 (0 up, 5 down); PMID 28648062, 28841456, 28604067
- KLF1 (KLF transcription factor 1): ExTRI2; PMID 28776729
- HNF1A: ExTRI2; PMID 21176092
- ELN: ExTRI2; PMID 33588051
- ADAMTS4: ExTRI2 (2 up, 1 down); PMID 37216221
- FBXO32: ExTRI2 (2 up, 2 down); PMID 22166204, 22146233, 32676579
- NEAT1: ExTRI2; PMID 35568718
- TPH2: ExTRI2; PMID 36194488
- SERPINE1: ExTRI2 (3 up, 13 down); PMID 17916362, 25040736, 21778425, 22744176, 31852248, 16170353, 37008056, 23819014 and 3 more
- GSDMD: ExTRI2; PMID 37336331
- UCP2: ExTRI2 (2 up, 18 down); PMID 28901505, 33689947, 16366736, 26714029, 16098828, 1569658, 25333348, 27356851 and 7 more
- SUV39H1: ExTRI2 (3 up, 2 down); PMID 29963979, 37420111, 21504832, 18004385
- BIRC5: ExTRI2 (0 up, 2 down); PMID 22137261
- JUN: ExTRI2 (1 up, 3 down); PMID 18823944, 18676681, 21474819, 27006100, 32572902
- PNPLA3: ExTRI2 (0 up, 3 down); PMID 35624499, 36937355
- TP53: ExTRI2, TRRUST (19 up, 147 down); PMID 23661372, 15130752, 15632193, 30518708, 31186751, 19851477, 25815376, 27277186 and 200 more
- CD276: ExTRI2; PMID 33492448
- CASP3: ExTRI2 (8 up, 25 down); PMID 32878301, 29845208, 28949386, 31118974, 31636473, 23299244, 37070938, 29424794 and 27 more
- PPARG: ExTRI2, TRRUST, SIGNOR (16 up, 47 down); PMID 15850715, 21633182, 22982377, 26499075, 28970250, 28898508, 25948680, 29512706 and 58 more
- DNASE2: ExTRI2; PMID 30708053
- PPP2R5E: ExTRI2; PMID 30266380
- HBE1: ExTRI2, TRRUST (2 up, 1 down); PMID 22328728
- CD82 (CD82 molecule): ExTRI2; PMID 32267139
- FASN: ExTRI2 (3 up, 6 down); PMID 22982377, 33411880, 24924687, 18482975, 31261892, 26898440, 25119660, 30776459 and 3 more
- RAB22A: ExTRI2; PMID 32685017
- IGFBP3: ExTRI2 (1 up, 1 down); PMID 23661372, 30304969
- ATF4: ExTRI2 (1 up, 10 down); PMID 24100623, 21801305, 28478109, 35207470
- ARL13B: ExTRI2; PMID 34322899
- IL9: ExTRI2; PMID 34294459, 27317260
- PTGDS: ExTRI2; PMID 29701897
- DLL4: ExTRI2, TRRUST (0 up, 5 down); PMID 20631301, 27524235, 23028940
- CDKN2A: ExTRI2 (0 up, 9 down); PMID 24917814, 18320031, 27792110, 34687050, 20975665, 31223423, 26491687, 33363940 and 4 more
- RPTOR: ExTRI2; PMID 27317762
- CASP12: ExTRI2 (0 up, 2 down); PMID 31636473
- SCN5A: ExTRI2 (1 up, 2 down); PMID 28191886, 32209328
- AICDA: ExTRI2 (0 up, 2 down); PMID 32270032
- TNFRSF10B: ExTRI2, TRRUST (0 up, 9 down); PMID 22483777, 21801305, 23972545, 24970682, 23247197
- BCL11B: ExTRI2; PMID 17680780
- NOS2: ExTRI2 (3 up, 14 down); PMID 32796661, 19008341, 36356459, 22447223, 29396144, 22044919, 31618623, 21810931 and 5 more
- SMAD3: ExTRI2 (4 up, 7 down); PMID 32705273, 28030827, 24356887, 31704583, 34177571, 32754616, 35958178, 30123131 and 3 more
- ZBTB16: ExTRI2 (1 up, 1 down); PMID 31927009, 26405459
- SFRP1: ExTRI2; PMID 27776347
- TNFAIP6: ExTRI2; PMID 31932306
- REST: ExTRI2 (0 up, 2 down); PMID 26947066, 28197553
- CCL3: ExTRI2; PMID 30416653
- AGT (angiotensinogen): ExTRI2; PMID 27659793, 28069388
- DIABLO: ExTRI2; PMID 30016782
- ESRRG: ExTRI2, TRRUST (1 up, 2 down); PMID 19690166
- CLDN5: ExTRI2 (4 up, 1 down); PMID 36058416, 28888043
- RETN: ExTRI2 (0 up, 4 down); PMID 22493735
- TDG: ExTRI2 (1 up, 1 down); PMID 23952905
- NT5E: ExTRI2; PMID 34097876
- UCP3: ExTRI2, Pavlidis2021 (0 up, 5 down); PMID 19553684, 17884810
- ME2: ExTRI2; PMID 23995836
- CFLAR: ExTRI2, TRRUST (3 up, 3 down); PMID 22483777, 23247197
- RIPK3: ExTRI2; PMID 37077409
- CD48: ExTRI2 (0 up, 2 down); PMID 36058936
- AIM2: ExTRI2 (1 up, 2 down); PMID 29844574
- ADAMTS5: ExTRI2, TRRUST, SIGNOR (0 up, 7 down); PMID 21337390, 33577016, 32499111
- PTGS2: ExTRI2 (8 up, 30 down); PMID 35888719, 32489686, 26055124, 20042607, 23199342, 33021962, 25199460, 20844277 and 15 more
- SNCA: ExTRI2 (1 up, 4 down); PMID 28656548, 34531546, 28741160, 22219275, 28578695
- TIMP3: ExTRI2 (3 up, 3 down); PMID 19581416, 25517614, 23797704, 29115493
- ALB (albumin): ExTRI2 (0 up, 2 down); PMID 28444663, 25424328, 36152759, 34395544
- KIF3A: ExTRI2; PMID 34322899
- TRPV1: ExTRI2; PMID 30456702
- MMP1: ExTRI2 (1 up, 7 down); PMID 20426787, 32790210, 28849139, 28586000
- MICA: ExTRI2; PMID 37268558
- GLB1: ExTRI2; PMID 36138054
- YAP1 (Yes1 associated transcriptional regulator): ExTRI2 (4 up, 5 down); PMID 34808462, 32776826, 23542177, 36274941, 26824501, 31092012, 36473049
- TRPA1: ExTRI2 (0 up, 2 down); PMID 25108014
- MNX1: ExTRI2; PMID 21144831
- HINT1: ExTRI2; PMID 32636443
- IGF1R: ExTRI2 (3 up, 4 down); PMID 23359486, 20131294, 34270373, 23661372, 23972545
- TJP2: ExTRI2; PMID 32657204
- NKX2-5 (NK2 homeobox 5): ExTRI2 (0 up, 2 down); PMID 27819261
- PHGDH (phosphoglycerate dehydrogenase): ExTRI2; PMID 37326803
- NUP62: ExTRI2 (3 up, 5 down); PMID 35606613, 35889833, 33437385, 29805682, 31938100, 37101542, 37087591, 30442237 and 2 more
- KCNIP3: ExTRI2 (0 up, 2 down); PMID 30503815
- TBX21 (T-box transcription factor 21): ExTRI2; PMID 21873234
- FOXL2: ExTRI2 (0 up, 2 down); PMID 19010791, 21289058
- PPP2R2A: ExTRI2; PMID 30266380
- HMMR: ExTRI2; PMID 31932306
- F3: ExTRI2 (1 up, 5 down); PMID 20978007, 22865892, 32712319, 34769515
- SDC4: ExTRI2; PMID 29101181
- VCAM1: ExTRI2 (0 up, 7 down); PMID 31207928, 24896770, 20606253, 36071344, 29474366, 36587501
- RELA: ExTRI2 (2 up, 12 down); PMID 36304485, 27916733, 26931472, 34184746, 36630695, 24020005, 22044919, 37436145 and 8 more
- BCL2L11: ExTRI2 (4 up, 3 down); PMID 28554130, 27452907, 21083429, 21368872, 25640014, 30235590
- TUBB3: ExTRI2; PMID 30210566
- FABP3: ExTRI2 (0 up, 2 down); PMID 19479941
- ID1: ExTRI2; PMID 18320031
- FASLG: ExTRI2 (5 up, 2 down); PMID 23806367, 24397908, 27274198
- GSN: ExTRI2; PMID 30266380
- HSPA1A (heat shock protein family A (Hsp70) member 1A): ExTRI2 (0 up, 2 down); PMID 31102152
- KISS1: ExTRI2 (1 up, 5 down); PMID 27145368, 30305620
- ADRB3: ExTRI2 (1 up, 1 down); PMID 30873124
- DNAJB1: ExTRI2 (1 up, 1 down); PMID 35106540, 28439947
- HDAC2: ExTRI2; PMID 28776729, 36499047
- RARA: ExTRI2 (3 up, 1 down); PMID 32217463, 19934264
- BIRC3 (baculoviral IAP repeat containing 3): ExTRI2; PMID 15152190, 30266380
- TIMP4: ExTRI2; PMID 33683504
- NCF1: ExTRI2 (0 up, 2 down); PMID 34829709, 26384348, 27432859
- HSPA5: ExTRI2 (3 up, 5 down); PMID 31636473, 29424794, 25608526, 36630695, 29566363, 21321189, 28146117, 37128721 and 1 more
- EGR1: ExTRI2 (0 up, 3 down); PMID 27452907, 24186862, 29681936
- HIF1A: ExTRI2, TRRUST (20 up, 21 down); PMID 22245592, 33036508, 19864008, 28263817, 29306019, 26460121, 34630130, 29621765 and 33 more
- IGFBP1: ExTRI2 (4 up, 4 down); PMID 16236254, 35839571, 30894514, 15964060
- MMP3: ExTRI2 (2 up, 5 down); PMID 20426787, 26946533, 28915567, 26992208
- PCSK9: ExTRI2 (3 up, 6 down); PMID 24603306, 37410029, 34541816, 37142180, 32739470
- COL11A2 (collagen type XI alpha 2 chain): ExTRI2; PMID 29609003
- IL1B: ExTRI2, TRRUST (10 up, 37 down); PMID 21245135, 23880858, 21781483, 25589773, 35351591, 32636719, 29374923, 31618623 and 38 more
- AGRP: ExTRI2 (2 up, 3 down); PMID 30179604, 21048357, 20810901, 23056530, 24374551
- MYC: ExTRI2, TRRUST (12 up, 20 down); PMID 22245592, 22483777, 25772107, 35387964, 22190494, 22986535, 28162896, 34222486 and 11 more
- TRIM63 (tripartite motif containing 63): ExTRI2 (2 up, 3 down); PMID 22166204, 32676579, 22146233, 24064732
- KPNA3: ExTRI2; PMID 37575080
- GLI2: ExTRI2; PMID 25490446
- CXCR4: ExTRI2 (1 up, 3 down); PMID 31809874, 30777853, 23023398, 34847407
- E2F1: ExTRI2 (0 up, 3 down); PMID 16892051, 23628454, 21807113
- ABCB11: ExTRI2; PMID 24338587
- PCK1: ExTRI2 (3 up, 5 down); PMID 19651778, 24415752, 19549853, 37831173, 23995837, 36058294, 21965330
- RPS6KB1: ExTRI2 (1 up, 1 down); PMID 30864709, 30093629, 24025686
- PRMT1: ExTRI2 (1 up, 1 down); PMID 29091865, 26583059, 28883095
- LDLRAP1: ExTRI2; PMID 31077613
- PDGFRA: ExTRI2 (0 up, 3 down); PMID 27871879, 23644469
- MPHOSPH8: ExTRI2; PMID 25870236
- ALDH1A1: ExTRI2; PMID 30038266
- IL17A (interleukin 17A): ExTRI2 (2 up, 5 down); PMID 22683003, 26889251, 29091865, 23395551, 30124203, 35991005
- CH25H: ExTRI2; PMID 34483906
- MUC5AC: ExTRI2; PMID 36797977, 37700429
- IL27: ExTRI2 (1 up, 2 down); PMID 24214980
- EPHB1 (EPH receptor B1): ExTRI2 (1 up, 2 down); PMID 33412237, 32276460, 33737560, 22311064
- PLIN1: ExTRI2; PMID 34100500
- ACSM3: ExTRI2; PMID 33010892
- CYP3A4: ExTRI2 (1 up, 1 down); PMID 21933665, 28636886
- CTNNB1 (catenin beta 1): ExTRI2, TRRUST (6 up, 25 down); PMID 22245592, 26318035, 28750181, 29512706, 22640743, 20471503, 32267139, 22562294 and 8 more
- TMEM26: ExTRI2; PMID 28338809
- AQP5: ExTRI2; PMID 35324416
- FABP4: ExTRI2 (1 up, 3 down); PMID 27378422, 31171562, 35403271, 23525482
- RHEB (Ras homolog, mTORC1 binding): ExTRI2; PMID 31995750
- PLK2: ExTRI2 (0 up, 2 down); PMID 30517871
- EGLN1: ExTRI2, TRRUST (0 up, 3 down); PMID 22245592
- PLK1 (polo like kinase 1): ExTRI2; PMID 25737075
- COPS8: ExTRI2; PMID 23071779
- OLR1: ExTRI2 (2 up, 8 down); PMID 25982096, 24069345, 35293601, 20418343, 30394648, 23259556, 21293192, 31521690
- MTOR: ExTRI2 (9 up, 14 down); PMID 20169165, 28532580, 31693862, 33269110, 27631411, 34050114, 23075935, 31276230 and 15 more
- SST: ExTRI2; PMID 31993545
- KLK3: ExTRI2; PMID 4708821, 17505061
- GHSR: ExTRI2; PMID 31809874
- IL22: ExTRI2 (0 up, 2 down); PMID 23395551, 33142293
- GFAP: ExTRI2; PMID 28236278
- COL6A3: ExTRI2; PMID 33854178
- PPP3CA: ExTRI2 (6 up, 2 down); PMID 28750181, 23239110, 30266380
- BAZ1B: ExTRI2; PMID 32518374
- BAX (BCL2 associated X, apoptosis regulator): ExTRI2 (7 up, 26 down); PMID 26720481, 25109285, 29424794, 29566363, 25840356, 25521501, 29374923, 22483777 and 29 more
- MMP13: ExTRI2 (6 up, 21 down); PMID 28473882, 28389425, 25631045, 25270204, 33577016, 28915567, 27367673, 28849139 and 4 more
- GCG: ExTRI2; PMID 31993545, 23936124
- FSHB: ExTRI2 (1 up, 1 down); PMID 25635942, 21679764
- CCN2: ExTRI2 (0 up, 3 down); PMID 26257513, 28339034
- HAMP: ExTRI2 (0 up, 3 down); PMID 26154696
- SOST: ExTRI2 (0 up, 21 down); PMID 21952235, 33907818, 35169297, 26902093, 31088250, 35356205, 24949665, 24184155 and 4 more
- EZH2: ExTRI2, TRRUST (0 up, 11 down); PMID 21703114, 37454630, 30093977, 29106960, 31914379, 28419207
- DNMT1: ExTRI2 (1 up, 1 down); PMID 28336124, 21947282
- JTB: ExTRI2; PMID 16628003
- GALNT1 (polypeptide N-acetylgalactosaminyltransferase 1): ExTRI2; PMID 35416346
- PIK3CG: ExTRI2; PMID 27357961
- HNRNPA1 (heterogeneous nuclear ribonucleoprotein A1): ExTRI2; PMID 30858544
- NSFL1C: ExTRI2; PMID 21652783
- GPC3: ExTRI2; PMID 27090017
- RARB: ExTRI2 (3 up, 2 down); PMID 32217463, 35257899, 27889467, 20655461
- LPL: ExTRI2 (0 up, 3 down); PMID 25948680, 23628454
- VIM: ExTRI2 (2 up, 2 down); PMID 31351433, 26847404, 30930981, 31410153, 35029291
- CYP7A1: ExTRI2, NTNU Curated (0 up, 5 down); PMID 20375098, 22982377, 37315437, 26372644, 24338587, 25066374
- MIR134 (microRNA 134): ExTRI2 (1 up, 1 down); PMID 26055227, 20622856
- FTO: ExTRI2; PMID 32154934
- HIC1: ExTRI2, TRRUST; PMID 22510409, 17283066, 34642302
- BBC3: ExTRI2 (2 up, 5 down); PMID 28554130, 21083429, 18755897, 36695983, 37148702, 28959335, 21196578
- MYH7: ExTRI2 (0 up, 2 down); PMID 36001411, 29771428
- ISL1: ExTRI2; PMID 28436940
- BCL11A: ExTRI2, TRRUST (0 up, 2 down); PMID 15639232, 28776729
- MCL1: ExTRI2, TRRUST (3 up, 2 down); PMID 22483777, 37059848, 35840944, 27090017
- MAPK8 (mitogen-activated protein kinase 8): ExTRI2 (2 up, 5 down); PMID 18681908, 21540183, 21083429, 28356158, 32862787, 23199342, 31430865, 33737560
